Automatic matches of the figure's words to Homo sapiens gene names (unchecked): CD44, SLC33A1, SERPINE1, PLAUR

Caption: Schematic illustration of the Osteopontin signaling pathway and effects during obstructive nephropathy. UUO induces increased Angiotensin II (Ang II) levels which up-regulated Osteopontin (OPN) expression through AT1 receptor. This effect can be inhibited by statins. UUO also increases tubular expression of the CD44, a receptor of OPN. OPN actions may be mediated by uPAR, which reduces tubular apoptosis and interstitial fibrosis through reduced plasminogen activator inhibitor-1 (PAI-1) but promotes macrophage infiltration in the obstructive nephropathy. Discontinuous arrow connecting OPN and uPAR means that, although the relationship between them has been demonstrated "in vitro" (ref. 126 and 127), no direct relationship has been demonstrated in experimental or clinical models of obstructive nephropathy.
Paper: Role of inflammation in túbulo-interstitial damage associated to obstructive nephropathy. María T Grande, et al. J Inflamm (Lond). 2010;7:19-19. PMC2873503, F2
Pathway figure: Schematic illustration of the Osteopontin signaling pathway and effects during obstructive nephropathy
